MNXR95178: ABO blood group (transferase A, alpha 1-3-N-acetylgalactosaminyltransferase; transferase B, alpha 1-3-galactosyltransferase)

Reaction: UDP-N-acetyl-alpha-D-galactosamine (MNXM1100890) + VI2Fuc-nLc6 (MNXM1104483) = UDP (MNXM1102128) + (Gal)3 (GalNAc)1 (Glc)1 (GlcNAc)2 (LFuc)1 (Cer)1 (MNXM1104473)
Not balanced or not checked.

The same reaction in each source database:
- BiGG ABO6g (ABO blood group (transferase A, alpha 1-3-N-acetylgalactosaminyltransferase; transferase B, alpha 1-3-galactosyltransferase)): H+ + (Gal)3 (GalNAc)1 (Glc)1 (GlcNAc)2 (LFuc)1 (Cer)1 + UDP C9H11N2O12P2 = VI2Fuc-nLc6 + UDP-N-acetyl-D-galactosamine
